Reaction: 7,8-Dihydroneopterin 3'-triphosphate <-> 7,8-Dihydromonapterin 3'-triphosphate (SABIO-RK)

Escherichia coli: dihydroneopterin triphosphate 2'-epimerase (EC 5.1.99.7), folX (P0AC19). Source: Biosynthesis of pteridines in Escherichia coli. Structural and mechanistic similarity of dihydroneopterin-triphosphate epimerase and dihydroneopterin aldolase (PMID 9651328).
  - 7,8-Dihydroneopterin 3'-triphosphate => 7,8-Dihydromonapterin 3'-triphosphate; rate law Michaelis-Menten; recombinant; pH 6.2, 37 °C; Km(7,8-Dihydroneopterin 3'-triphosphate) 1.3e-05 M, Vmax 0.0001333 mol s^-1 g^-1